Rosette formation between normal and infected RBC

Organism: Plasmodium falciparum 3D7
Source: Malaria Parasite Metabolic Pathways (MPMP)

Category: Cell-Cell Interactions > Cytoadherence

Proteins in the map:
- PfEMP1: PF3D7_0100100 (erythrocyte membrane protein 1, PfEMP1); PF3D7_0100300 (erythrocyte membrane protein 1, PfEMP1); PF3D7_0100500 (erythrocyte membrane protein 1 (PfEMP1), exon 1, pseudogene); PF3D7_0101700 (erythrocyte membrane protein 1 (PfEMP1), exon 2, pseudogene); PF3D7_0114400 (erythrocyte membrane protein 1 (PfEMP1), exon 2, pseudogene); PF3D7_0115500 (erythrocyte membrane protein 1 (PfEMP1), pseudogene); PF3D7_0115700 (erythrocyte membrane protein 1, PfEMP1); PF3D7_0200100 (erythrocyte membrane protein 1, PfEMP1); PF3D7_0200300 (erythrocyte membrane protein 1 (PfEMP1), exon 2); PF3D7_0200800 (erythrocyte membrane protein 1 (PfEMP1), truncated); PF3D7_0221900 (erythrocyte membrane protein 1 (PfEMP1), pseudogene); PF3D7_0223300 (erythrocyte membrane protein 1 (PfEMP1), exon 2); PF3D7_0223500 (erythrocyte membrane protein 1, PfEMP1); PF3D7_0300100 (erythrocyte membrane protein 1, PfEMP1); PF3D7_0300300 (erythrocyte membrane protein 1 (PfEMP1), exon 2, pseudogene); PF3D7_0302300 (erythrocyte membrane protein 1 (PfEMP1), pseudogene); PF3D7_0323900 (erythrocyte membrane protein 1 (PfEMP1), exon 2, pseudogene); PF3D7_0324700 (erythrocyte membrane protein 1 (PfEMP1), exon 2, pseudogene); PF3D7_0324900 (erythrocyte membrane protein 1, PfEMP1); PF3D7_0400100 (erythrocyte membrane protein 1, PfEMP1); PF3D7_0400400 (erythrocyte membrane protein 1, PfEMP1); PF3D7_0412400 (erythrocyte membrane protein 1, PfEMP1); PF3D7_0412700 (erythrocyte membrane protein 1, PfEMP1); PF3D7_0412900 (erythrocyte membrane protein 1, PfEMP1); PF3D7_0413100 (erythrocyte membrane protein 1, PfEMP1); PF3D7_0413400 (erythrocyte membrane protein 1 (PfEMP1), exon 1, pseudogene); PF3D7_0420700 (erythrocyte membrane protein 1, PfEMP1); PF3D7_0420900 (erythrocyte membrane protein 1, PfEMP1); PF3D7_0421100 (erythrocyte membrane protein 1, PfEMP1); PF3D7_0421300 (erythrocyte membrane protein 1, PfEMP1); PF3D7_0421600 (erythrocyte membrane protein 1 (PfEMP1)-like pseudogene); PF3D7_0425800 (erythrocyte membrane protein 1, PfEMP1); PF3D7_0426000 (erythrocyte membrane protein 1, PfEMP1); PF3D7_0500100 (erythrocyte membrane protein 1, PfEMP1); PF3D7_0500200 (erythrocyte membrane protein 1 (PfEMP1), pseudogene); PF3D7_0532700 (erythrocyte membrane protein 1 (PfEMP1), pseudogene); PF3D7_0533100 (erythrocyte membrane protein 1 PfEMP1 VAR-UPSA2); PF3D7_0600100 (erythrocyte membrane protein 1 (PfEMP1), pseudogene); PF3D7_0600200 (erythrocyte membrane protein 1, PfEMP1); PF3D7_0600400 (erythrocyte membrane protein 1, PfEMP1); PF3D7_0600600 (erythrocyte membrane protein 1 (PfEMP1), exon 2); PF3D7_0601400 (erythrocyte membrane protein 1 (PfEMP1), pseudogene); PF3D7_0617400 (erythrocyte membrane protein 1, PfEMP1); PF3D7_0631200 (erythrocyte membrane protein 1 (PfEMP1), pseudogene); PF3D7_0632500 (erythrocyte membrane protein 1, PfEMP1); PF3D7_0632800 (erythrocyte membrane protein 1, PfEMP1); PF3D7_0700100 (erythrocyte membrane protein 1, PfEMP1); PF3D7_0711700 (erythrocyte membrane protein 1, PfEMP1); PF3D7_0712000 (erythrocyte membrane protein 1, PfEMP1); PF3D7_0712300 (erythrocyte membrane protein 1, PfEMP1); PF3D7_0712400 (erythrocyte membrane protein 1, PfEMP1); PF3D7_0712600 (erythrocyte membrane protein 1, PfEMP1); PF3D7_0712800 (erythrocyte membrane protein 1, PfEMP1); PF3D7_0712900 (erythrocyte membrane protein 1, PfEMP1); PF3D7_0713300 (erythrocyte membrane protein 1 (PfEMP1), pseudogene); PF3D7_0732100 (erythrocyte membrane protein 1 (PfEMP1), pseudogene); PF3D7_0733000 (erythrocyte membrane protein 1, PfEMP1); PF3D7_0800100 (erythrocyte membrane protein 1, PfEMP1); PF3D7_0800200 (erythrocyte membrane protein 1, PfEMP1); PF3D7_0800300 (erythrocyte membrane protein 1, PfEMP1); PF3D7_0808600 (erythrocyte membrane protein 1, PfEMP1); PF3D7_0808700 (erythrocyte membrane protein 1, PfEMP1); PF3D7_0809100 (erythrocyte membrane protein 1, PfEMP1); PF3D7_0833300 (erythrocyte membrane protein 1 (PfEMP1), exon 2, pseudogene); PF3D7_0833500 (erythrocyte membrane protein 1, PfEMP1); PF3D7_0900100 (erythrocyte membrane protein 1, PfEMP1); PF3D7_0900800 (erythrocyte membrane protein 1 (PfEMP1), exon 2, pseudogene); PF3D7_0937600 (erythrocyte membrane protein 1, PfEMP1); PF3D7_0937800 (erythrocyte membrane protein 1, PfEMP1); PF3D7_1000100 (erythrocyte membrane protein 1, PfEMP1); PF3D7_1000900 (erythrocyte membrane protein 1 (PfEMP1), truncated); PF3D7_1041300 (erythrocyte membrane protein 1, PfEMP1); PF3D7_1100100 (erythrocyte membrane protein 1, PfEMP1); PF3D7_1100200 (erythrocyte membrane protein 1, PfEMP1); PF3D7_1101000 (erythrocyte membrane protein 1 (pfemp1), pseudogene); PF3D7_1101900 (erythrocyte membrane protein 1 (PFEMP1), pseudogene); PF3D7_1150400 (erythrocyte membrane protein 1, PfEMP1); PF3D7_1200100 (erythrocyte membrane protein 1, PfEMP1); PF3D7_1200400 (erythrocyte membrane protein 1, PfEMP1); PF3D7_1200600 (erythrocyte membrane protein 1, PfEMP1); PF3D7_1219300 (erythrocyte membrane protein 1, PfEMP1); PF3D7_1219400 (erythrocyte membrane protein 1 (PfEMP1), pseudogene); PF3D7_1219500 (erythrocyte membrane protein 1 (PfEMP1), exon 2, pseudogene); PF3D7_1240200 (erythrocyte membrane protein 1 (PfEMP1), pseudogene); PF3D7_1240300 (erythrocyte membrane protein 1, PfEMP1); PF3D7_1240400 (erythrocyte membrane protein 1, PfEMP1); PF3D7_1240600 (erythrocyte membrane protein 1, PfEMP1); PF3D7_1240900 (erythrocyte membrane protein 1, PfEMP1); PF3D7_1255200 (erythrocyte membrane protein 1, PfEMP1); PF3D7_1300100 (erythrocyte membrane protein 1, PfEMP1); PF3D7_1300300 (erythrocyte membrane protein 1, PfEMP1); PF3D7_1300800 (erythrocyte membrane protein 1 (pfemp1), pseudogene); PF3D7_1373500 (erythrocyte membrane protein 1, PfEMP1); PF3D7_1400100 (erythrocyte membrane protein 1 (PfEMP1), truncated, pseudogene); PF3D7_1480100 (erythrocyte membrane protein 1 (PFEMP1), pseudogene)
- RIFIN: PF3D7_0100200 (PIR protein rifin); PF3D7_0100400 (rifin PIR protein); PF3D7_0100600 (rifin PIR protein); PF3D7_0100800 (PIR protein rifin); PF3D7_0100900 (rifin PIR protein); PF3D7_0101000 (rifin PIR protein); PF3D7_0101600 (PIR protein rifin); PF3D7_0101900 (PIR protein rifin); PF3D7_0114700 (rifin PIR protein); PF3D7_0115200 (rifin PIR protein); PF3D7_0115300 (rifin); PF3D7_0115600 (PIR protein rifin); PF3D7_0200200 (PIR protein rifin); PF3D7_0200500 (rifin PIR protein); PF3D7_0200600 (PIR protein rifin); PF3D7_0200700 (rifin PIR protein); PF3D7_0201000 (rifin PIR protein); PF3D7_0201200 (PIR protein rifin); PF3D7_0222400 (rifin, pseudogene); PF3D7_0222500 (rifin PIR protein); PF3D7_0222600 (rifin); PF3D7_0222700 (rifin); PF3D7_0223100 (PIR protein rifin); PF3D7_0223200 (rifin); PF3D7_0223400 (rifin PIR protein); PF3D7_0300200 (rifin); PF3D7_0300500 (rifin PIR protein); PF3D7_0300700 (rifin); PF3D7_0300800 (rifin PIR protein); PF3D7_0300900 (stevor); PF3D7_0314800 (conserved Plasmodium protein, unknown function); PF3D7_0324400 (rifin); PF3D7_0324500 (rifin); PF3D7_0324800 (rifin); PF3D7_0400300 (rifin PIR protein); PF3D7_0400500 (rifin PIR protein); PF3D7_0400700 (PIR protein rifin); PF3D7_0400900 (rifin); PF3D7_0401000 (rifin); PF3D7_0401200 (rifin); PF3D7_0401300 (rifin); PF3D7_0401400 (rifin); PF3D7_0401600 (PIR protein rifin); PF3D7_0402500 (rifin, pseudogene); PF3D7_0402600 (PIR protein stevor); PF3D7_0402700 (rifin, pseudogene); PF3D7_0412600 (rifin, pseudogene); PF3D7_0413200 (PIR protein rifin); PF3D7_0413300 (rifin); PF3D7_0421200 (rifin); PF3D7_0421500 (rifin, pseudogene); PF3D7_0425500 (PIR protein stevor); PF3D7_0425700 (rifin PIR protein); PF3D7_0425900 (PIR protein rifin); PF3D7_0500300 (rifin, pseudogene); PF3D7_0500400 (rifin); PF3D7_0500500 (PIR protein rifin); PF3D7_0500700 (rifin, pseudogene); PF3D7_0532900 (PIR protein rifin); PF3D7_0533000 (rifin, pseudogene); PF3D7_0600300 (rifin); PF3D7_0600500 (PIR protein rifin); PF3D7_0600700 (rifin PIR protein); PF3D7_0600800 (rifin, pseudogene); PF3D7_0600900 (rifin, pseudogene); PF3D7_0617700 (rifin PIR protein); PF3D7_0631700 (rifin, pseudogene); PF3D7_0631800 (rifin); PF3D7_0632000 (rifin); PF3D7_0632100 (rifin); PF3D7_0632200 (rifin); PF3D7_0632300 (PIR protein rifin); PF3D7_0632400 (rifin); PF3D7_0632600 (rifin, pseudogene); PF3D7_0632700 (rifin); PF3D7_0700200 (PIR protein rifin); PF3D7_0700300 (rifin); PF3D7_0700500 (rifin); PF3D7_0701300 (rifin, pseudogene); PF3D7_0701800 (PIR protein rifin); PF3D7_0711900 (rifin, pseudogene); PF3D7_0712200 (rifin, pseudogene); PF3D7_0712500 (rifin, pseudogene); PF3D7_0713000 (rifin PIR protein); PF3D7_0732200 (rifin PIR protein); PF3D7_0732300 (PIR protein rifin); PF3D7_0732400 (PIR protein rifin); PF3D7_0732500 (rifin PIR protein); PF3D7_0732700 (rifin); PF3D7_0732900 (PIR protein rifin); PF3D7_0800500 (PIR protein rifin); PF3D7_0805200 (IMC-associated apicomplexan protein, putative gamete release protein, putative); PF3D7_0808800 (PIR protein rifin); PF3D7_0808900 (rifin PIR protein); PF3D7_0832100 (rifin, pseudogene); PF3D7_0832500 (PIR protein rifin); PF3D7_0832800 (PIR protein rifin); PF3D7_0833000 (PIR protein rifin); PF3D7_0833100 (rifin PIR protein); PF3D7_0833200 (rifin PIR protein); PF3D7_0833400 (rifin PIR protein); PF3D7_0900200 (rifin PIR protein); PF3D7_0900300 (PIR protein rifin); PF3D7_0900400 (rifin PIR protein); PF3D7_0900500 (rifin); PF3D7_0900600 (rifin); PF3D7_0900700 (rifin); PF3D7_0901000 (rifin); PF3D7_0901100 (rifin); PF3D7_0901300 (rifin PIR protein); PF3D7_0901400 (rifin); PF3D7_0901500 (rifin); PF3D7_0937300 (rifin PIR protein); PF3D7_0937400 (rifin); PF3D7_0937500 (rifin PIR protein); PF3D7_0937700 (rifin PIR protein); PF3D7_1000200 (PIR protein rifin); PF3D7_1000300 (rifin PIR protein); PF3D7_1000400 (rifin PIR protein); PF3D7_1000500 (rifin PIR protein); PF3D7_1000600 (rifin PIR protein); PF3D7_1040000 (rifin); PF3D7_1040100 (rifin); PF3D7_1040300 (rifin); PF3D7_1040400 (rifin); PF3D7_1040500 (rifin); PF3D7_1040600 (rifin); PF3D7_1040700 (PIR protein rifin); PF3D7_1040800 (PIR protein rifin); PF3D7_1040900 (PIR protein rifin); PF3D7_1041000 (PIR protein rifin); PF3D7_1041100 (rifin PIR protein); PF3D7_1041200 (rifin PIR protein); PF3D7_1100300 (rifin); PF3D7_1100400 (rifin); PF3D7_1100500 (rifin); PF3D7_1101100 (PIR protein rifin); PF3D7_1101200 (rifin); PF3D7_1101300 (rifin); PF3D7_1101400 (rifin, pseudogene); PF3D7_1149800 (rifin); PF3D7_1150000 (PIR protein rifin); PF3D7_1150100 (rifin, pseudogene); PF3D7_1150200 (rifin PIR protein); PF3D7_1150300 (rifin); PF3D7_1200200 (PIR protein rifin); PF3D7_1200300 (PIR protein rifin); PF3D7_1200500 (rifin); PF3D7_1240700 (rifin, pseudogene); PF3D7_1253600 (rifin, pseudogene); PF3D7_1253700 (rifin); PF3D7_1254000 (rifin); PF3D7_1254200 (rifin); PF3D7_1254400 (rifin); PF3D7_1254500 (rifin); PF3D7_1254700 (rifin); PF3D7_1254800 (rifin); PF3D7_1255000 (rifin PIR protein); PF3D7_1255100 (rifin); PF3D7_1300200 (rifin PIR protein); PF3D7_1300400 (PIR protein rifin); PF3D7_1300500 (rifin PIR protein); PF3D7_1300600 (rifin PIR protein); PF3D7_1300700 (PIR protein rifin); PF3D7_1301000 (rifin, pseudogene); PF3D7_1372600 (PIR protein rifin); PF3D7_1372700 (PIR protein rifin); PF3D7_1373100 (PIR protein rifin); PF3D7_1373300 (PIR protein rifin); PF3D7_1373400 (PIR protein rifin); PF3D7_1400200 (PIR protein rifin); PF3D7_1400300 (rifin); PF3D7_1400400 (PIR protein rifin); PF3D7_1400500 (rifin PIR protein); PF3D7_1400600 (rifin PIR protein); PF3D7_1400800 (rifin PIR protein); PF3D7_1479400 (rifin PIR protein); PF3D7_1479600 (PIR protein rifin); PF3D7_1479700 (rifin PIR protein); PF3D7_1479800 (rifin); PF3D7_1480000 (rifin PIR protein)
- STEVOR: PF3D7_0101800 (stevor PIR protein); PF3D7_0102100 (stevor, pseudogene); PF3D7_0114600 (stevor, pseudogene); PF3D7_0115400 (stevor PIR protein); PF3D7_0200400 (stevor PIR protein); PF3D7_0200900 (stevor, pseudogene); PF3D7_0201300 (stevor PIR protein); PF3D7_0221400 (PIR protein stevor); PF3D7_0222800 (PIR protein stevor); PF3D7_0300400 (PIR protein stevor); PF3D7_0324600 (PIR protein stevor); PF3D7_0400800 (PIR protein stevor); PF3D7_0401500 (stevor, pseudogene); PF3D7_0500600 (stevor, pseudogene); PF3D7_0617500 (rifin, pseudogene); PF3D7_0617600 (PIR protein stevor); PF3D7_0631900 (stevor PIR protein); PF3D7_0700400 (stevor PIR protein); PF3D7_0700700 (stevor, pseudogene); PF3D7_0732000 (PIR protein stevor); PF3D7_0832000 (PIR protein stevor); PF3D7_0832400 (PIR protein stevor); PF3D7_0832600 (stevor PIR protein); PF3D7_0832900 (stevor PIR protein); PF3D7_0900900 (stevor PIR protein); PF3D7_0901600 (PIR protein stevor); PF3D7_1000800 (stevor, pseudogene); PF3D7_1040200 (PIR protein stevor); PF3D7_1100700 (stevor, pseudogene); PF3D7_1149900 (stevor PIR protein); PF3D7_1254100 (PIR protein stevor); PF3D7_1254300 (PIR protein stevor); PF3D7_1254600 (stevor PIR protein); PF3D7_1300900 (PIR protein stevor); PF3D7_1372500 (stevor, pseudogene); PF3D7_1372800 (stevor PIR protein); PF3D7_1400700 (stevor PIR protein); PF3D7_1479500 (PIR protein stevor); PF3D7_1479900 (stevor PIR protein)
